Reaction: 5,10-methylenetetrahydromethanopterin (MNXM1103747) + H(+) (MNXM1) = H2 (MNXM1108018) + 5,10-methenyl-5,6,7,8-tetrahydromethanopterin (MNXM740011)
Mass and charge balanced.
Compounds:
- 5,10-methylenetetrahydromethanopterin (MNXM1103747; chebi:57818), C31H42N6O16P, charge -3, SMILES C[C@@H]1NC2=C(C(=O)NC(N)=N2)N2CN(C3=CC=C(C[C@H](O)[C@H](O)[C@H](O)CO[C@H]4O[C@H](COP(=O)([O-])O[C@@H](CCC(=O)[O-])C(=O)[O-])[C@@H](O)[C@H]4O)C=C3)[C@H](C)[C@@H]12
- H(+) (MNXM1; mnx:PROTON), H, charge 1, SMILES [H+]
- H2 (MNXM1108018; chebi:18276), H2, charge 0, SMILES [H][H]
- 5,10-methenyl-5,6,7,8-tetrahydromethanopterin (MNXM740011; chebi:58337), C31H41N6O16P, charge -2, SMILES C[C@@H]1NC2=C(C(=O)NC(N)=N2)[N+]2=CN(C3=CC=C(C[C@H](O)[C@H](O)[C@H](O)CO[C@H]4O[C@H](COP(=O)([O-])O[C@@H](CCC(=O)[O-])C(=O)[O-])[C@@H](O)[C@H]4O)C=C3)[C@H](C)[C@@H]12

The same reaction in each source database:
- KEGG: 5,10-Methenyltetrahydromethanopterin + Hydrogen <=> 5,10-Methylenetetrahydromethanopterin + H+
- MetaCyc: 5,10-methenyltetrahydromethanopterin + H2 <=> 5,10-methylene-tetrahydromethanopterin + H+
- Rhea: 5,10-methenyl-5,6,7,8-tetrahydromethanopterin + H2 = 5,10-methylenetetrahydromethanopterin + H(+)
- ModelSEED: 5,10-Methenyltetrahydromethanopterin + H2 = H+ + 5,10-Methylenetetrahydromethanopterin

Names: hydrogen:N5,N10-methenyltetraydromethanopterin oxidoreductase; 5,10-methenyltetrahydromethanopterin hydrogenase; H2-forming N5,N10-methylenetetrahydromethanopterin dehydrogenase; N5,N10-methenyltetrahydromethanopterin hydrogenase; R04455; hydrogen:5,10-methenyltetrahydromethanopterin oxidoreductase; hydrogen:N5,N10-methenyltetrahydromethanopterin oxidoreductase; nonmetal hydrogenase
EC numbers: 1.12.98.2 (5,10-methenyltetrahydromethanopterin hydrogenase)
Source identifiers: KEGG R04455, MetaCyc H2-METHYLENE-THMPT-DEHYDRO-RXN, Rhea 20017, ModelSEED rxn06696
MetaNetX MNXR148741
